Reactions of a pathway with the enzymes measured for them
1. NAD+ + L-Homoserine <-> NADH + H+ + L-Aspartate 4-semialdehyde
2. NADP+ + L-Homoserine <-> H+ + NADPH + L-Aspartate 4-semialdehyde
   homoserine dehydrogenase (EC 1.1.1.3): Arabidopsis thaliana AKHSDH2 (O81852), AKHSDH1 (Q9SA18); Escherichia coli thrA (P00561); Saccharomyces cerevisiae
   activators (+): Alanine; Cysteine; Isoleucine; Serine; Valine
   inhibitors (-): Cysteine; L-Lysine; L-Threonine; Leucine; Threonine
3. H2O + NADP+ + N6-(L-1,3-Dicarboxypropyl)-L-lysine <-> H+ + L-Glutamate + NADPH + L-2-Aminoadipate 6-semialdehyde
4. NAD+ + H2O + N6-(L-1,3-Dicarboxypropyl)-L-lysine <-> NADH + H+ + L-Lysine + 2-Oxoglutarate
   saccharopine dehydrogenase (NAD+, L-lysine-forming) (EC 1.5.1.7): Saccharomyces cerevisiae LYS1 (P38998)
   inhibitors (-): Glutarate; L-Leucine; N-Oxaloglycine; Oxaloacetate; Pyruvate
5. ATP + meso-2,6-Diaminoheptanedioate + UDP-N-acetylmuramoyl-L-alanyl-D-glutamate <-> ADP + Phosphate + UDP-N-acetylmuramoyl-L-alanyl-D-gamma-glutamyl-meso-2,6-diaminopimelate
   UDP-N-acetylmuramoyl-L-alanyl-D-glutamate---2,6-diaminopimelate ligase (EC 6.3.2.13): Mycobacterium tuberculosis murE (P9WJL3)
   inhibitors (-): 2-Chloro-5-(5-{[3-(3-nitrophenyl)-4-oxo-2-thioxo-1,3-thiazolidin-5-ylidene]methyl}-2-furyl)benzoic acid; 2-Chloro-5-(5-{[3-(4-nitrophenyl)-4-oxo-2-thioxo-1,3-thiazolidin-5-ylidene]methyl}-2-furyl)benzoic acid; Cycloserine
   cofactors: Mg2+
6. 2-Oxoglutarate + N6-Acetyl-LL-2,6-diaminoheptanedioate <-> L-Glutamate + N-Acetyl-L-2-amino-6-oxopimelate
7. H2O + N6-Acetyl-LL-2,6-diaminoheptanedioate <-> Acetate + LL-2,6-Diaminoheptanedioate
8. 2-Oxoglutarate + N-Succinyl-LL-2,6-diaminoheptanedioate <-> L-Glutamate + N-Succinyl-2-L-amino-6-oxoheptanedioate
9. H2O + N-Succinyl-LL-2,6-diaminoheptanedioate <-> Succinate + LL-2,6-Diaminoheptanedioate
   succinyl-diaminopimelate desuccinylase (EC 3.5.1.18): Escherichia coli dapE (P0AED7); Haemophilus influenzae dapE (P44514); Salmonella typhimurium
   activators (+): Co2+; Zn2+
   inhibitors (-): DD-2,6-Diaminoheptanedioate; meso-2,6-Diaminoheptanedioate
   cofactors: Zn2+
10. Coenzyme A + Homocitrate <-> H2O + Acetyl-CoA + 2-Oxoglutarate
   homocitrate synthase (EC 2.3.3.14): Azotobacter vinelandii nifV (P05342); Saccharomyces cerevisiae LYS20 (P48570), LYS21 (Q12122); Thermus thermophilus lys20 (O87198)
   inhibitors (-): Citrate; Lysine; desulfo-CoA
11. Homocitrate <-> H2O + But-1-ene-1,2,4-tricarboxylate
   homoaconitate hydratase (EC 4.2.1.36): Methanocaldococcus jannaschii hacA (Q58409), hacB (Q58667)
   inhibitors (-): trans-Aconitate
12. ATP + L-Aspartate <-> ADP + 4-Phospho-L-aspartate
   aspartate kinase (EC 2.7.2.4): Arabidopsis thaliana AK2 (O23653), AKHSDH2 (O81852), AK1 (Q9LYU8), AK3 (Q9S702), AKHSDH1 (Q9SA18); Daucus carota P37142; Escherichia coli thrA (P00561), lysC (P08660); Pseudomonas stutzeri ask (A4VFY3), lysC (A4VJB4); Saccharomyces cerevisiae HOM3 (P10869); Streptococcus mutans; Thermus thermophilus ask (P61489)
   activators (+): Alanine; Cysteine; Isoleucine; Leucine; Serine; Valine
   inhibitors (-): KCl; L-Lysine; L-Threonine; Leucine; Lysine; NaCl; S-Adenosyl-L-methionine; Threonine
13. NAD+ + Homoisocitrate <-> NADH + H+ + CO2 + 2-Oxoadipate
   homoisocitrate dehydrogenase (EC 1.1.1.87): Thermus thermophilus
   isocitrate dehydrogenase (NADP+) (EC 1.1.1.42): Thermus thermophilus
14. Homoisocitrate <-> H2O + But-1-ene-1,2,4-tricarboxylate
   homoaconitate hydratase (EC 4.2.1.36): Methanocaldococcus jannaschii hacA (Q58409), hacB (Q58667); Thermus thermophilus hacB (Q9ZND9), hacA (Q9ZNE0)
15. 2-Oxoglutarate + L-2-Aminoadipate <-> L-Glutamate + 2-Oxoadipate
   2-aminoadipate transaminase (EC 2.6.1.39): Homo sapiens; Rattus norvegicus Aadat (Q64602); Thermus thermophilus lysN (Q72LL6)
   cofactors: Pyridoxal phosphate
16. ATP + L-2-Aminoadipate <-> Diphosphate + L-2-Aminoadipate adenylate
   L-2-aminoadipate reductase (EC 1.2.1.95): Saccharomyces cerevisiae LYS2 (P07702)
17. Pyruvate + L-Aspartate 4-semialdehyde <-> 2 H2O + L-2,3-Dihydrodipicolinate
   4-hydroxy-tetrahydrodipicolinate synthase (EC 4.3.3.7): Agrobacterium tumefaciens dapA (Q8UGL3); Escherichia coli dapA (P0A6L2), dapA (P63943), dapA (P63944); Pisum sativum; Staphylococcus aureus dapA (Q5HG25); Triticum aestivum; Zea mays P26259
   inhibitors (-): Acetopyruvate; Aminoethoxyvinylglycine; Homolysine; L-Lysine; Lysine; N6-Methyl-L-lysine; S-(2-Aminoethyl)-L-cysteine; allo-delta-Hydroxylysine; threo-4-Hydroxy-L-lysine
18. H2O + Succinyl-CoA + 2,3,4,5-Tetrahydrodipicolinate <-> Coenzyme A + N-Succinyl-2-L-amino-6-oxoheptanedioate
   2,3,4,5-tetrahydropyridine-2,6-dicarboxylate N-succinyltransferase (EC 2.3.1.117): Escherichia coli dapD (P0A9D8)
19. ATP + D-Alanyl-D-alanine + UDP-N-acetylmuramoyl-L-alanyl-D-gamma-glutamyl-meso-2,6-diaminopimelate <-> ADP + Phosphate + UDP-N-acetylmuramoyl-L-alanyl-D-glutamyl-6-carboxy-L-lysyl-D-alanyl-D-alanine
   UDP-N-acetylmuramoyl-tripeptide---D-alanyl-D-alanine ligase (EC 6.3.2.10): Escherichia coli murF (P11880); Mycobacterium tuberculosis murF (P9WJL1)
   inhibitors (-): 2-Chloro-5-(5-{[3-(3-nitrophenyl)-4-oxo-2-thioxo-1,3-thiazolidin-5-ylidene]methyl}-2-furyl)benzoic acid; 2-Chloro-5-(5-{[3-(4-nitrophenyl)-4-oxo-2-thioxo-1,3-thiazolidin-5-ylidene]methyl}-2-furyl)benzoic acid; Cycloserine
   cofactors: Mg2+
20. L-2-Aminoadipate adenylate + Holo-Lys2 <-> AMP + alpha-Aminoadipoyl-S-acyl enzyme
21. Phosphate + NADP+ + L-Aspartate 4-semialdehyde <-> H+ + NADPH + 4-Phospho-L-aspartate
   aspartate-semialdehyde dehydrogenase (EC 1.2.1.11): Arabidopsis thaliana; Bacillus subtilis; Escherichia coli asd (P0A9Q9); Haemophilus influenzae asd (P44801); Methanocaldococcus jannaschii; Mycobacterium tuberculosis asd (P9WNX5); Pseudomonas aeruginosa asd (Q51344); Vibrio cholerae asd2 (P23247), asd1 (Q9KQG2)
22. H2O + L-Glutamate + 2,3,4,5-Tetrahydrodipicolinate <-> 2-Oxoglutarate + LL-2,6-Diaminoheptanedioate
   LL-diaminopimelate aminotransferase (EC 2.6.1.83): Arabidopsis thaliana DAP (Q93ZN9); Candidatus protochlamydia amoebophila dapL (Q6MDE0); Chlamydia trachomatis dapL (O84395); Desulfitobacterium hafniense dapL (Q18T09); Leptospira interrogans dapL (Q72NJ3); Methanothermobacter thermautotrophicus; Moorella thermoacetica
23. LL-2,6-Diaminoheptanedioate <-> meso-2,6-Diaminoheptanedioate
   diaminopimelate epimerase (EC 5.1.1.7): Escherichia coli dapF (P0A6K1); Mycobacterium tuberculosis dapF (P9WP19); Thermotoga maritima dapF (Q9X1L0)
24. H2O + Acetyl-CoA + 2,3,4,5-Tetrahydrodipicolinate <-> Coenzyme A + N-Acetyl-L-2-amino-6-oxopimelate
25. meso-2,6-Diaminoheptanedioate <-> L-Lysine + CO2
   diaminopimelate decarboxylase (EC 4.1.1.20): Escherichia coli lysA (P00861); Methanocaldococcus jannaschii lysA (Q58497); Staphylococcus aureus lysA (Q5HG20); Vibrio vulnificus A0A3Q0L347
   inhibitors (-): 1,6-Diaminohexane; 1,7-Diaminoheptane; Adipate; Azelaic acid; Cadaverine; Hexanoate
   cofactors: Pyridoxal phosphate
26. H2O + NADP+ + meso-2,6-Diaminoheptanedioate <-> H+ + NADPH + NH3 + L-2-Amino-6-oxoheptanedioate
27. L-2-Amino-6-oxoheptanedioate <-> H2O + 2,3,4,5-Tetrahydrodipicolinate
28. NAD+ + 2,3,4,5-Tetrahydrodipicolinate <-> NADH + H+ + L-2,3-Dihydrodipicolinate
   4-hydroxy-tetrahydrodipicolinate reductase (EC 1.17.1.8): Escherichia coli dapB (P04036); Mycobacterium tuberculosis dapB (P9WP23)
   inhibitors (-): Dipicolinic acid
29. NADP+ + 2,3,4,5-Tetrahydrodipicolinate <-> H+ + NADPH + L-2,3-Dihydrodipicolinate
   4-hydroxy-tetrahydrodipicolinate reductase (EC 1.17.1.8): Escherichia coli dapB (P04036); Mycobacterium tuberculosis dapB (P9WP23)
   inhibitors (-): Pyridine 2,6-dicarboxylate

Pathway: Lysine biosynthesis (SABIO-RK).
Class: Amino Acid Metabolism